Reaction: diphosphate (MNXM11) + AMP (MNXM728294) + biotinyl-CoA (MNXM734727) = biotin (MNXM304) + ATP (MNXM3) + CoA (MNXM727276)
Mass and charge balanced.

The same reaction in each source database:
- KEGG: ATP + Biotin + CoA <=> AMP + Diphosphate + Biotinyl-CoA
- MetaCyc: coenzyme A + biotin + ATP => biotinyl-CoA + diphosphate + AMP
- Rhea: biotin + ATP + CoA = biotinyl-CoA + AMP + diphosphate
- ModelSEED: ATP + CoA + BIOT = PPi + AMP + H+ + Biotinyl-CoA

Names: biotin:CoA ligase (AMP-forming); Biotin:CoA ligase (AMP-forming); R01075; biotin CoA synthetase; biotin-CoA ligase; biotinyl coenzyme A synthetase; biotinyl-CoA synthetase; biotin--CoA ligase
EC numbers: 6.2.1.11 (biotin--CoA ligase)
Source identifiers: KEGG R01075, MetaCyc BIOTIN--COA-LIGASE-RXN, Rhea 19681, ModelSEED rxn00793
MetaNetX MNXR106813
